MNXR187890: reaction in the MetaNetX namespace

Reaction: Aliphatic-Nitriles (MNXM491180) + H2O (WATER) = Amide (MNXM94421)
Not balanced or not checked.
Compounds:
- Aliphatic-Nitriles (MNXM491180; seedM:cpd22329), CN*, charge 0, SMILES [*]C#N
- H2O (WATER; mnx:WATER), H2O, charge 0, SMILES [H]O[H]
- Amide (MNXM94421; keggC:C00241), CH2NO*, charge 0, SMILES [*]C(N)=O

The same reaction in each source database:
- ModelSEED rxn48255: Amide = H2O + Aliphatic-Nitriles
